Reaction: UDP-D-glucose + L-Sorbose <-> UDP + alpha-D-Glucopyranosyl-alpha-L-sorbofuranoside (SABIO-RK)

Solanum tuberosum: sucrose synthase (EC 2.4.1.13).
  UDP-D-glucose + L-Sorbose => alpha-D-Glucopyranosyl-alpha-L-sorbofuranoside + UDP; rate law Substrate inhibition; recombinant; pH 8, 30 °C; concentration(UDP-D-glucose) 0.001 M, Km(L-Sorbose) 0.2265 M, Vmax 5.833e-06 katal g^-1, kcat/Km(L-Sorbose) 10 M^-1 s^-1, kcat 2.3 s^-1, Ki(L-Sorbose) 0.5212 M